Primosomal replication protein N'' (priC, b0467, UniProt P23862)

Organism: Escherichia coli K-12 MG1655
General function: DNA-dependent DNA replication
Specific function: PriA recognizes a specific hairpin sequence on bacteriophage phi X174 ssDNA. This structure is then recognized and bound by proteins PriB and PriC. Formation of the primosome proceeds with the subsequent actions of DnaB, DnaC, DnaT and primase.

Gene Ontology
Function: DNA binding; DNA replication initiation; DNA replication, synthesis of RNA primer; DNA-dependent DNA replication; primosome complex